Reactions and enzymes of one metabolic pathway
-  (EC 1.14.14): gibberellin A4 + reduced [NADPH-hemoprotein reductase] + dioxygen = 16alpha,17-epoxy gibberellin A4 + oxidized [NADPH-hemoprotein reductase] + H2O
   note: natural substrates, generic, protein
   ids: MetaCyc RXN-11385
-  (EC 1.14.14): gibberellin A12 + reduced [NADPH-hemoprotein reductase] + dioxygen = 16alpha, 17-epoxy gibberellin A12 + oxidized [NADPH-hemoprotein reductase] + H2O
   note: natural substrates, generic, protein
   ids: MetaCyc RXN-11387
-  (EC 1.14.14): gibberellin A9 + reduced [NADPH-hemoprotein reductase] + dioxygen = 16alpha, 17-epoxy gibberellin A9 + oxidized [NADPH-hemoprotein reductase] + H2O
   note: natural substrates, generic, protein
   ids: MetaCyc RXN-11388
- no enzyme assigned: 16alpha,17-epoxy gibberellin A4 = 16,17-dihydro-16alpha,17-dihydroxy gibberellin A4
   note: natural substrates
   ids: MetaCyc RXN-11391
- no enzyme assigned: 16alpha, 17-epoxy gibberellin A12 = 16,17-dihydro-16alpha,17-dihydroxy gibberellin A12
   note: natural substrates
   ids: MetaCyc RXN-11392
- no enzyme assigned: 16alpha, 17-epoxy gibberellin A9 = 16, 17-dihydro-16alpha, 17-dihydroxy gibberellin A9
   note: natural substrates
   ids: MetaCyc RXN-11393
Gene names in square brackets are Swiss-Prot proteins with that EC number.

Pathway: gibberellin inactivation III (epoxidation) (MetaCyc pathway; reactions matched in BKMS-react)